Olfr1023 (MGI:MGI:3030857)
GO-CAM causal activity model. Organism: Mus musculus.

Annotated activities:
- Or5m10 acts causally upstream of or within sensory perception of smell [sequence alignment: PMID 14611657]
- Or5m10 acts causally upstream of or within G protein-coupled receptor signaling pathway [sequence alignment: PMID 14611657]
- Or5m10 has olfactory receptor activity [sequence alignment: PMID 14611657]
Other statements:
- Or5m10 (located in membrane) [sequence alignment: PMID 14611657]